MNXR192947: reaction in the MetaNetX namespace

Reaction: prepatellamide A containing thiazoline residues (MNXM1132216) + N-terminal L-alpha-amino-acid residue (MNXM729029) = patellamide A precursor peptide lacking leader peptide (MNXM1134067)
Mass and charge balanced.

The same reaction in each source database:
- MetaCyc RXN-21194: patellamide A precursor peptide lacking leader peptide => prepatellamide A containing thiazoline residues + a peptide
